caffeic acid
Gallus gallus, Comparative Toxicogenomics Database, MeSH C040048

Effects on cell and tissue processes:
- [caffeic acid results in increased catechol oxidase activity] which results in increased peptide cross-linking, in Cell-Free System (PMID 29170047)
- caffeic acid results in decreased succinate dehydrogenase activity (PMID 31714652)
